# Glycogen [starch] synthase, muscle (gene GYS1, UniProt P13807, HMDBP01094, locus 19q13.3)

Organism: Homo sapiens
Type: enzyme
EC: 2.4.1.11
General function: Involved in glycogen (starch) synthase activity
Specific function: Transfers the glycosyl residue from UDP-Glc to the non-reducing end of alpha-1,4-glucan.
Domains: Glycogen_syn (PF05693)

## Reactions
UDP-glucose ((1->4)-alpha-D-glucosyl)(n) = Uridine 5'-diphosphate + ((1->4)-alpha-D-glucosyl)(n + 1) (experimental data)
reaction R00292 (experimental data)

## Associated metabolites
Uridine diphosphate glucose; Amylose; Uridine 5'-diphosphate

## Pathways
glycogen biosynthesis; Insulin signaling pathway (map04910); PI3K-Akt signaling pathway (map04151); Starch and sucrose metabolism (map00500)

## Gene Ontology
Biological process: small molecule metabolic process; glycogen biosynthetic process; glucose metabolic process; heart development
Cellular component: cytosol; inclusion body
Function: glycogen (starch) synthase activity; udp-glucosyltransferase activity; transferase activity; catalytic activity; transferase activity, transferring glycosyl groups; udp-glycosyltransferase activity
Molecular function: glucose binding; glycogen (starch) synthase activity
Process: metabolic process; small molecule metabolic process; alcohol metabolic process; monosaccharide metabolic process; hexose metabolic process; glucose metabolic process; glycogen metabolic process; glycogen biosynthetic process

## References
PMID 15489334, PMID 18669648, PMID 19690332, PMID 18691976, PMID 19413330, PMID 2493642, PMID 7657035, PMID 9010351, PMID 17928598